One subsystem of Kluyveromyces_marxianus-GEM, a genome-scale metabolic model of Kluyveromyces marxianus: 1 reaction and 7 genes.

reaction | equation | compartment | EC | gene rule | PMID
retinol:NAD+ oxidoreductase | NAD + retinol <=> H+ + NADH + retinal | cytoplasm | 1.1.1.1, 1.1.1.105 | ADH1 [KLMA_40102] or ADH2 [KLMA_40220] or ADH3 [KLMA_80306] or ADH4 [KLMA_20158] or ADH4a [KLMA_20005] or SFA1 [KLMA_50315] or adh [KLMA_40624] | -

Genes: ADH1, ADH2, ADH3, ADH4, ADH4a, SFA1, adh

Subsystem: Retinol metabolism